The Francisella Siderophore Transporter (FST) Family (TC 9.A.51)
============================================================

Transporter Classification Database family. Class 9: Incompletely Characterized Transport Systems; subclass 9.A: Recognized transporters of unknown biochemical mechanism.

Strains of Francisella tularensis secrete a siderophore in response to iron limitation. Siderophore production is dependent on fslA, the first gene in an operon that appears to encode biosynthetic and export functions for the siderophore. Transcription of the operon is induced under conditions of iron limitation. FslE (544aas; locus FTT0025 in the Schu S4 genome), located downstream of the siderophore biosynthetic genes, is under Fur regulation and is transcribed as part of the fslABCDEF operon. Ramakrishnan et al. (2008) generated an in-frame deletion of FslE and found that the mutant was defective for growth under iron limitation. The mutant was able to secrete a siderophore but was defective in utilization of the siderophore. FslE belongs to a family of proteins that has no known homologs outside of Francisella species. The fslE gene product has been localized to the outer membrane of F. tularensis strains. FslE may function as a siderophore receptor in F. tularensis. It shows striking sequence similarity to glycine-rich autotransporters and contains a sequence (residue 114-457) that is repeated at least seven times in an autotransporter protein (TC#1.B.12) of 4234aas (CAR57253).

The reaction catalyzed by FslE is:

siderophore (out)siderophore (periplasm)